MNXR176249: RXN-12025.c

Reaction: benzylglucosinolate aglycone (MNXM1370819) = phenylacetonitrile (MNXM2709) + elemental sulfur (MNXM2820) + sulfate (MNXM58)
Not balanced or not checked.
Compounds:
- benzylglucosinolate aglycone (MNXM1370819; seedM:cpd23692), C8H7NO4S2, charge -2, SMILES O=S(=O)([O-])O[N-]C(=S)CC1=CC=CC=C1
- phenylacetonitrile (MNXM2709; chebi:25979), C8H7N, charge 0, SMILES N#CCC1=CC=CC=C1
- elemental sulfur (MNXM2820; chebi:33403)
- sulfate (MNXM58; chebi:16189), O4S, charge -2, SMILES O=S(=O)([O-])[O-]

The same reaction in each source database:
- ModelSEED rxn22321 (RXN-12025.c): benzylglucosinolate aglycone = Sulfate + Benzyl cyanide + Elemental-Sulfur
